UMP biosynthesis via de novo pathway in Methanospirillum hungatei JF-1 (strain ATCC 27890 / DSM 864 / NBRC 100397 / JF-1)

Class: Pyrimidine metabolism

Sub-pathway: (S)-dihydroorotate from bicarbonate
Step 1 of 3: Carbamoyl phosphate synthase large chain, gene carB (Mhun_0115), UniProt Q2FLD9, EC 6.3.4.16, 6.3.5.5
  hydrogencarbonate + L-glutamine + 2 ATP + H2O = carbamoyl phosphate + L-glutamate + 2 ADP + phosphate + 2 H(+) [RHEA:18633]
  hydrogencarbonate + NH4(+) + 2 ATP = carbamoyl phosphate + 2 ADP + phosphate + 2 H(+) [RHEA:18029]
  Cofactors: Mg(2+), Mn(2+)
  Function: Large subunit of the glutamine-dependent carbamoyl phosphate synthetase (CPSase). CPSase catalyzes the formation of carbamoyl phosphate from the ammonia moiety of glutamine, carbonate, and phosphate donated by ATP, constituting the first step of 2 biosynthetic pathways, one leading to arginine and/or urea and the other to pyrimidine nucleotides. The large subunit (synthetase) binds the substrates ammonia (free or transferred from glutamine from the small subunit), hydrogencarbonate and ATP and carries out an ATP-coupled ligase reaction, activating hydrogencarbonate by forming carboxy phosphate which reacts with ammonia to form carbamoyl phosphate.
  Evidence for the pathway: by sequence model
Step 2 of 3: Aspartate carbamoyltransferase catalytic subunit, gene pyrB (Mhun_0618), UniProt Q2FN12, EC 2.1.3.2
  carbamoyl phosphate + L-aspartate = N-carbamoyl-L-aspartate + phosphate + H(+) [RHEA:20013]
  Evidence for the pathway: by sequence model

Sub-pathway: UMP from orotate
Step 1 of 2: Orotate phosphoribosyltransferase, gene pyrE (Mhun_1108), UniProt Q2FPQ2, EC 2.4.2.10
  orotidine 5'-phosphate + diphosphate = orotate + 5-phospho-alpha-D-ribose 1-diphosphate [RHEA:10380]
  Cofactors: Mg(2+)
  Evidence for the pathway: by sequence model
